Genetic and environmental association between parental monitoring and risk of cannabis, stimulants, and cocaine initiation in a sample of male twins: Does parenting matter?
The genetic and environmental association between parental monitoring and risk of cannabis, stimulants, and cocaine initiation in a sample of male twins: Does parenting matter?. Emily L Olivares, et al. Twin Res Hum Genet. ;19(4):297-305. PMC4972338, F1a

Figure 1a: Cholesky decomposition illustrating the association between Parental Monitoring (PM) and Drug Initiation (DI) in which the sources of covariance between PM and DI are decomposed into shared genetic (a2,1) and environmental (c2,1 & e2,1) effects. This model also models the genetic (a2,2) and environmental (c2,2 & e2,2) effects unique to DI (a2,2, c2,2, e2,2).A1, C1 & E1 = latent additive genetic, shared, and non-shared environmental risks for PM, A2, C2 & E2 = latent additive genetic, shared, and non-shared environmental risks for DI, PM & DI = common factors as indicated by observed phenotypic symptoms PM1–3 and DI1–3 respectively each with their own item specific latent genetic and environmental risk factors, PM1 = Parent’s knowledge of child’s friends, PM2 = Parent’s knowledge of how child spent their money, PM3 = Parent’s knowledge of how child spent their free time, DI1 = Cannabis initiation, DI2 = Stimulant initiation, DI3 = Cocaine initiation.Figure 1b: Illustrative model of the direction of causation between the latent factors for Parental Monitoring (PM) and Drug Initiation (DI). This model approach predicts the relationship between PM and DI is explained by a reciprocal interaction, or causal parameters (β21 & β12), at the latent factor level.A1, C1 & E1 = latent additive genetic, shared, and non-shared environmental risks for PM, A2, C2 & E2 = latent additive genetic, shared, and non-shared environmental risks for DI, PM & DI = common factors as indicated by observed phenotypic symptoms PM1–3 and DI1–3 respectively each with their own item specific latent genetic and environmental risk factors, β21 = causal pathway from PM to DI, β12 = causal pathway from DI to PM, PM1 = Parent’s knowledge of child’s friends, PM2 = Parent’s knowledge of how child spent their money, PM3 = Parent’s knowledge of how child spent their free time, DI1 = Cannabis initiation, DI2 = Stimulant initiation, DI3 = Cocaine initiation.

Automatic matches of the figure's words to Homo sapiens gene names (unchecked): C2
